# POSTN
Organism: Homo sapiens
Identifier: Q15063
Protein name: Periostin

Regulation collected from pathway and interaction resources:
- Signalling regulators without a cited paper, each activates POSTN: PRKACA [KEGG]
- TWIST1 (Twist-related protein 1) induces transcription of POSTN [ExTRI, GEREDB, NTNU.Curated; PMID 12210745, 18353304, 20804746]
- CDX1 (Homeobox protein CDX-1) induces transcription of POSTN [TRRUST, DoRothEA confidence D; PMID 22215184]
- FOXP3 (Forkhead box protein P3) regulates transcription of POSTN [HTRIdb; PMID 20554955]
- HAND2 (Heart- and neural crest derivatives-expressed protein 2) induces transcription of POSTN [GOA; PMID 24161931]
- TWIST2 (Twist-related protein 2) induces transcription of POSTN [ExTRI, TRRUST, DoRothEA confidence D; PMID 21801849]
- YY1 (Transcriptional repressor protein YY1) represses transcription of POSTN [ENCODE-distal, ExTRI, NTNU.Curated, SIGNOR, TRRUST, DoRothEA confidence D; PMID 21839814]
- hsa-miR-219a-2-3p targets the mRNA of POSTN [miRTarBase; PMID 35927233]
- Binding partners, no direction known: MMP13 [KEGG]

Intercellular roles and location: adhesion, cell adhesion, ecm, intracellular, ligand, secreted